Anti-EGFR Monoclonal Antibody in mCRC Maintenance Therapy
The Role of Anti-EGFR Monoclonal Antibody in mCRC Maintenance Therapy. Meiqin Yuan, et al. Front Mol Biosci. 2022;9:870395. PMC9006990, F2

EGFR pathway. In malignant cells, EGF combine to EGFR and activate the EGFR pathway which initiates a downstream signaling cascade through the RAS/RAF/MAPK and the PI3K/AKT/mTOR axes and then promotes cell proliferation. Cetuximab and panitumumab are anti-EGFR mAbs, which by competitive binding to the extracellular domain of EGFR lead to the internalization, degradation of the receptor, and inhibition of the EGFR signal transduction pathway and also through the antibody-dependent cytotoxic effect inhibit the proliferation of tumor cells and induce apoptosis, so as to achieve the effect of tumor control. Abbreviations: AKT, AKT8 virus oncogene cellular homolog; EGFR, epidermal growth factor receptor; ERK, extracellular signal-regulated kinase; MEK, mitogen-activated protein kinase; mTOR, mammalian target of rapamycin; PI3K, phosphatidyilinositol 3-kinase; PTEN, phosphatase and tensin homolog; RAF, v-Raf murine sarcoma viral oncogene homolog; and RAS, rat sarcoma viral oncogene homolog.

Possible Homo sapiens genes, matched automatically to the figure's text: EGF, EGFR, MTOR, PTEN
